Organism: Homo sapiens

Regulation collected from pathway and interaction resources:
PRKDC (DNA-dependent protein kinase catalytic subunit) activates [this gene product] [PhosphoSite, RLIMS-P, SIGNOR, Sparser, iPTMnet; PMID 22815474, 23830194]
ATM (Serine-protein kinase ATM) acts on [this gene product] [SPIKE; PMID 17525332]
FOXP3 (Forkhead box protein P3) regulates transcription of [this gene product] [HTRIdb; PMID 20554955]
ZNF331 (Zinc finger protein 331) induces transcription of [this gene product] [ExTRI, NTNU.Curated; PMID 22370639]
Phosphorylation at Ser776 by PRKDC [PhosphoSite, RLIMS-P, SIGNOR, Sparser; PMID 22815474, 23830194]
Binding partners, no direction known: SUPV3L1 [HINT, IntAct; PMID 19509288, 33961781]

Intercellular roles and location: intracellular

Target: PNPT1
Identifier: Q8TCS8
Protein name: Polyribonucleotide nucleotidyltransferase 1, mitochondrial